Organism: Homo sapiens
Source: Surfaceome, subclasses

Members (26):
1. ITGA1, ITGA10, ITGA11, ITGA2, ITGA2B, ITGA3, ITGA4, ITGA5, ITGA6, ITGA7, ITGA8, ITGA9, ITGAD, ITGAE, ITGAL, ITGAM, ITGAV, ITGAX, ITGB1, ITGB2, ITGB3, ITGB4, ITGB5, ITGB6, ITGB7, ITGB8

Category: Integrin;Other_receptors